Reaction: H(+) + formate + Methionyl peptide = Formyl-L-methionyl peptide + H2O
Mass and charge balanced.
Compounds:
- H(+) (MNXM1; mnx:PROTON), H, charge 1, SMILES [H+]
- formate (MNXM39; chebi:15740), CHO2, charge -1, SMILES [H]C(=O)[O-]
- Methionyl peptide (MNXM726375; keggC:C11440), C11H17N4O5S*3, charge 0, SMILES [*][C@H](NC(=O)[C@H]([*])NC(=O)[C@H]([*])NC(=O)C(N)CCSC)C(=O)O
- Formyl-L-methionyl peptide (MNXM739068; keggC:C11439), C12H17N4O6S*3, charge 0, SMILES [*][C@H](NC(=O)[C@H]([*])NC(=O)[C@H]([*])NC(=O)C(CCSC)NC=O)C(=O)O
- H2O (WATER; mnx:WATER), H2O, charge 0, SMILES [H]O[H]

The same reaction in each source database:
- KEGG: Formyl-L-methionyl peptide + H2O <=> Methionyl peptide + Formate
- ModelSEED: H2O + Formyl-L-methionyl peptide = Formate + Methionyl peptide

Names: formyl-L-methionyl peptide amidohydrolase; Formyl-L-methionyl peptide amidohydrolase; 3.5.1.88-RXN.d; PDF; Peptide deformylase; Polypeptide deformylase; R05635; peptide deformylase; 3.5.1.88-RXN.m
EC numbers: 3.5.1.88 (peptide deformylase)
Source identifiers: KEGG R05635, ModelSEED rxn06947, ModelSEED rxn27562, ModelSEED rxn27563
MetaNetX MNXR149260
